Pathway figure: Dimethyl Fumarate Alleviates NLRP3 Inflammasome Activation in Microglia and Sickness Behavior in LPS-Challenged Mice
Paper: Dimethyl Fumarate Alleviates NLRP3 Inflammasome Activation in Microglia and Sickness Behavior in LPS-Challenged Mice. Bora Tastan, et al. Front Immunol. 2021;12:737065. PMC8631454, F8
Candidate Homo sapiens genes, from OCR of the figure and alias matching: NLRP3, GSDMD, IL1B

Caption: Schematic illustration of DMF modulating microglial NLRP3 inflammasome activation. DMF modulates the NLRP3 inflammasome signaling pathway at different levels. In the priming step, DMF prevents the translocation of NF-κB and subsequently downregulates the expression of NLRP3, IL-1β, and IL-18. Additionally, DMF promotes Nrf2 activation and upregulates the expression of Nrf2 target genes. Accordingly, DMF reduced the formation of cellular and mitochondrial ROS and restored the mitochondrial membrane potential. In the activation step, DMF inhibits caspase-1 cleavage and its activity. Subsequent cleavage of pro-inflammatory cytokines and pore-forming GSDMD was prevented by DMF.
